Reaction: PMF (MNXM01) [side 1] + Amygdalin (MNXM735864) [side 1] = PMF (MNXM01) [side 2] + Amygdalin (MNXM735864) [side 2]
Mass and charge balanced. Transport between compartments.
Compounds:
- PMF (MNXM01; mnx:PMF), H, charge 1, SMILES [H+]
- Amygdalin (MNXM735864; seedM:cpd05240)

The same reaction in each source database:
- ModelSEED: H+ [outside] + Amygdalin [outside] = H+ [inside] + Amygdalin [inside]

Names: Amygdalin transport in via proton symport

Source identifiers: ModelSEED rxn05700
MetaNetX MNXR134990
